Organism: Mannheimia succiniciproducens (strain KCTC 0769BP / MBEL55E)

Sub-pathway: CMP-3-deoxy-D-manno-octulosonate from 3-deoxy-D-manno-octulosonate and CTP
Step 1 of 1: 3-deoxy-manno-octulosonate cytidylyltransferase, gene kdsB (MS0935), UniProt Q65U18, EC 2.7.7.38
  3-deoxy-alpha-D-manno-oct-2-ulosonate + CTP = CMP-3-deoxy-beta-D-manno-octulosonate + diphosphate [RHEA:23448]
  Location: Cytoplasm
  Function: Activates KDO (a required 8-carbon sugar) for incorporation into bacterial lipopolysaccharide in Gram-negative bacteria.
  Evidence for the pathway: by sequence model

Pathway: CMP-3-deoxy-D-manno-octulosonate biosynthesis (nucleotide-sugar biosynthesis) in Mannheimia succiniciproducens (strain KCTC 0769BP / MBEL55E).
